Transcription factor: GATA3 (GATA binding protein 3)
Organism: Homo sapiens
Source: TRRUST v2
Content: regulatory links found by sentence-based text mining and checked by hand

Activated targets (12):
- ERVW-1 (endogenous retrovirus group W member 1, envelope): PMID 15888734
- MUC1 (mucin 1, cell surface associated): PMID 17078870
- CD8A (CD8 subunit alpha): PMID 8413295
- CDX2 (caudal type homeobox 2): PMID 19700764
- CDH1 (cadherin 1): PMID 20189993
- CD40LG (CD40 ligand): PMID 18719603
- ZEB1 (zinc finger E-box binding homeobox 1): PMID 20731704
- CHST4 (carbohydrate sulfotransferase 4): PMID 22446378
- TEK (TEK receptor tyrosine kinase): PMID 19674970
- IL5 (interleukin 5): PMID 10212281, 16498264, 17270283, 20522714
- PAEP (progestagen associated endometrial protein): PMID 19483726
- ERG (ETS transcription factor ERG): PMID 21536859

Repressed targets (9):
- CDH3 (cadherin 3): PMID 22120723
- CXCL1 (C-X-C motif chemokine ligand 1): PMID 22120723
- EPO (erythropoietin): PMID 8677751
- FOXC1 (forkhead box C1): PMID 22120723
- FOXC2 (forkhead box C2): PMID 22120723
- HSD17B1 (hydroxysteroid 17-beta dehydrogenase 1): PMID 9231796
- IL12RB2 (interleukin 12 receptor subunit beta 2): PMID 21632975
- LOX (lysyl oxidase): PMID 21892208
- STAT4 (signal transducer and activator of transcription 4): PMID 21632975

Targets, direction not stated (17):
- GATA3 (GATA binding protein 3): PMID 20484083
- MMP1 (matrix metallopeptidase 1): PMID 21244711
- FUT7 (fucosyltransferase 7): PMID 17075044
- RELA (RELA proto-oncogene, NF-kB subunit): PMID 19686049
- IL10 (interleukin 10): PMID 21507199
- ESR1 (estrogen receptor 1): PMID 17616709
- TCF7L2 (transcription factor 7 like 2): PMID 22951069
- ALDH1A2 (aldehyde dehydrogenase 1 family member A2): PMID 9819382
- IL4 (interleukin 4): PMID 12876556, 16498264, 22226971
- KLK1 (kallikrein 1): PMID 19232384
- EPOR (erythropoietin receptor): PMID 23577103
- TRA (T cell receptor alpha locus): PMID 11385613
- IFNG (interferon gamma): PMID 21507199
- SLCO4C1 (solute carrier organic anion transporter family member 4C1): PMID 23874392
- NFKB1 (nuclear factor kappa B subunit 1): PMID 19686049
- CD8B (CD8 subunit beta): PMID 11937547
- TGFBR3 (transforming growth factor beta receptor 3): PMID 24124001
